MAPKAPK5 (Homo sapiens): relations recorded in HumanCyc
These relations were computed from reaction records, so a cited paper may support only one of the underlying steps.

MAPKAPK5 catalyses a step that follows the step catalysed by OGA [PMID 11788610].